hexacosanoyl-CoA + hydrogencarbonate + ATP = 2-carboxyhexacosanoyl-CoA + ADP + phosphate + H(+)
Rhea reaction RHEA:43668

Left side:
- hexacosanoyl-CoA [hexacosanoyl-CoA(4−)]: CHEBI:64868; formula C47H82N7O17P3S, charge -4; SMILES CCCCCCCCCCCCCCCCCCCCCCCCCC(=O)SCCNC(=O)CCNC(=O)[C@H](O)C(C)(C)COP(=O)([O-])OP(=O)([O-])OC[C@H]1O[C@@H](n2cnc3c(N)ncnc32)[C@H](O)[C@@H]1OP(=O)([O-])[O-]
- hydrogencarbonate: CHEBI:17544; formula CHO3, charge -1; SMILES O=C([O-])O
- ATP [ATP(4−)]: CHEBI:30616; formula C10H12N5O13P3, charge -4; SMILES Nc1ncnc2c1ncn2[C@@H]1O[C@H](COP(=O)([O-])OP(=O)([O-])OP(=O)([O-])[O-])[C@@H](O)[C@H]1O
Right side:
- 2-carboxyhexacosanoyl-CoA [2-carboxyhexacosanoyl-CoA(5−)]: CHEBI:83578; formula C48H81N7O19P3S, charge -5; SMILES CCCCCCCCCCCCCCCCCCCCCCCCC(C(=O)[O-])C(=O)SCCNC(=O)CCNC(=O)[C@H](O)C(C)(C)COP(=O)([O-])OP(=O)([O-])OC[C@H]1O[C@@H](n2cnc3c(N)ncnc32)[C@H](O)[C@@H]1OP(=O)([O-])[O-]
- ADP [ADP(3−)]: CHEBI:456216; formula C10H12N5O10P2, charge -3; SMILES Nc1ncnc2c1ncn2[C@@H]1O[C@H](COP(=O)([O-])OP(=O)([O-])[O-])[C@@H](O)[C@H]1O
- phosphate [hydrogenphosphate]: CHEBI:43474; formula HO4P, charge -2; SMILES O=P([O-])([O-])O
- H(+) [hydron]: CHEBI:15378; formula H, charge 1; SMILES [H+]
Reaction SMILES (left to right): CCCCCCCCCCCCCCCCCCCCCCCCCC(=O)SCCNC(=O)CCNC(=O)[C@H](O)C(C)(C)COP(=O)([O-])OP(=O)([O-])OC[C@H]1O[C@@H](N2C=NC3=C2N=CN=C3N)[C@H](O)[C@@H]1OP(=O)([O-])[O-].O=C([O-])O.NC1=NC=NC2=C1N=CN2[C@@H]1O[C@H](COP(=O)([O-])OP(=O)([O-])OP(=O)([O-])[O-])[C@@H](O)[C@H]1O>>CCCCCCCCCCCCCCCCCCCCCCCCC(C(=O)[O-])C(=O)SCCNC(=O)CCNC(=O)[C@H](O)C(C)(C)COP(=O)([O-])OP(=O)([O-])OC[C@H]1O[C@@H](N2C=NC3=C2N=CN=C3N)[C@H](O)[C@@H]1OP(=O)([O-])[O-].NC1=NC=NC2=C1N=CN2[C@@H]1O[C@H](COP(=O)([O-])OP(=O)([O-])[O-])[C@@H](O)[C@H]1O.O=P([O-])([O-])O.[H+]
Status: approved, chemically balanced.

Literature: PMID:16354663
